2-amino-4-methylphenol
Homo sapiens, Comparative Toxicogenomics Database, MeSH C073225

Interactions in context:
- SLC7A11 gene SNP affects the susceptibility to 2-amino-4-methylphenol (PMID 25622337)
